IC-asc-C7-CoA (cpd39238) in ModelSEED biochemistry

formula C43H59N8O22P3S, charge -4; SMILES C[C@H](CCCCC(=O)SCCNC(=O)CCNC(=O)[C@H](O)C(C)(C)COP(=O)([O-])OP(=O)([O-])OC[C@H]1O[C@@H](n2cnc3c(N)ncnc32)[C@H](O)[C@@H]1OP(=O)([O-])[O-])O[C@@H]1O[C@@H](C)[C@H](OC(=O)c2c[nH]c3ccccc23)C[C@H]1O; InChIKey JCDSEEFGQRURNN-LRZHQNEJSA-J

ChEBI 166976

Formed in:
- ATP + CoA + IC-asc-C7 <=> PPi + AMP + IC-asc-C7-CoA (rxn56058)
- CoA + IC-asc-C7-AMP <=> AMP + H+ + IC-asc-C7-CoA (rxn56060)
Consumed in:
- O2 + IC-asc-C7-CoA => H2O2 + IC-asc-DeltaC7-CoA (rxn56053)